A drug group

Name of this drug group: Gataparsen
KEGG drug group DG01431

## Members
- D09909  Gataparsen (USAN/INN)
- D09910  Gataparsen sodium (USAN)
